Text mining of the figure suggests these Homo sapiens genes: REST, HOTAIR, TUG1, KDM1A, ME2, ME3, PRC1, NEK2, DNMT1, KMT2E, TRIM24, STAT3
Text mining of the figure suggests these Mus musculus genes: Rest, Hotair, Tug1, Kdm1a, Me2, Me3, Eed, Suz12, Prc1, Nek2, Bmi1, Ezh2, Dnmt1, Ring1, H3, Kmt2e, Trim24, Stat3, te, oh

Caption: Summary of the epigenetic regulation of the GSC phenotype. (A) Coordinated actions and regulation of Polycomb complexes; (B) role of H3.3 in pediatric and adult GSCs as a result of gain and loss-of-function, respectively; (C) TET3-STAT regulation by the laminin-integrin signaling pathway; (D) H3K23ac-TRIM24-STAT regulation by the EGFRvIII signaling pathway. See main text for further details.
Paper: The Epigenetics of Glioma Stem Cells: A Brief Overview. Luis M. Valor, et al. Front Oncol. 2020;10:602378. PMC7738619, F1
Pathway figure: Summary of the epigenetic regulation of the GSC phenotype
